Organism: Escherichia coli K-12 MG1655
Source: RegulonDB 14.5
Location: 3950322-3956875, forward strand
Promoter sequences: the transcription start is the capital letter

Genes in order:
1. ilvL (b3766): ilvXGMEDA operon leader peptide
2. ilvX (b4669): uncharacterized protein IlvX
3. ilvG (b4488): acetolactate synthase II subunit IlvG
4. ilvM (b3769): acetolactate synthase II subunit IlvM
5. ilvE (b3770): branched-chain-amino-acid aminotransferase
6. ilvD (b3771): dihydroxy-acid dehydratase
7. ilvA (b3772): threonine deaminase

Transcription units:
- ilvL, from promoter ilvLp1 (sigma70), start -104 from ilvL, sequence aaattgaatttttttcactcactattttatttttaaaaaacaacaatttatattgaaattAttaaacgcatcataaaaatc; repressed by IHF; ends at a mapped terminator. Weak evidence, PMID 3550695, 6154938.
- ilvL, from promoter ilvLp2 (sigma70), start -32 from ilvL, sequence ataaaaatcggccaaaaaatatcttgtactatttacaaaacctatggtaactctttaggcAttccttcgaacaagatgcaa; activated by ppGpp, IHF; repressed by Lrp-L-leucine, Lrp; ends at a mapped terminator. Weak evidence, PMID 3550695, 6154938.
- ilvA, from promoter ilvAp, start -96 from ilvA, sequence ggcgcgtcgtgaagcgcaggacgctcgaggtgacaaagcctggacgccgaaaaatcgtgaAcgtcaggtctcctttgccct; ends at a mapped terminator. Strong evidence, PMID 2473940.
- ilvL, ilvX, ilvG, ilvM, ilvE, ilvD, ilvA, from promoter ilvLp1 (sigma70), start -104 from ilvL, sequence aaattgaatttttttcactcactattttatttttaaaaaacaacaatttatattgaaattAttaaacgcatcataaaaatc; repressed by IHF; ends at a mapped terminator. Strong evidence, PMID 2642900, 2985538, 3550695, 9068661, 6252193.
- ilvL, ilvX, ilvG, ilvM, ilvE, ilvD, ilvA, from promoter ilvLp2 (sigma70), start -32 from ilvL, sequence ataaaaatcggccaaaaaatatcttgtactatttacaaaacctatggtaactctttaggcAttccttcgaacaagatgcaa; activated by ppGpp, IHF; repressed by Lrp-L-leucine, Lrp; ends at a mapped terminator. Strong evidence, PMID 2642900, 2985538, 3550695, 9068661, 6252193.
- ilvE, ilvD, ilvA, from promoter ilvEp3, start -96 from ilvE, sequence aaaatataaatatcgaattgaccgttgccagcccacggtcggtcgacttactgtttagtcAgttaaataaactggtggacg; ends at a mapped terminator. Weak evidence, PMID 2985538, 3917997, 2642900, 31964733.

Operon: ilvLXG_1G_2MEDA
